Compound: 2-Hydroxy-3-methyl-fatty-acyl-CoA
KEGG compound C22401

[Properties]
- Formula: C25H41N7O18P3SR

[Reactions]
- 2-Hydroxy-3-methyl-fatty-acyl-CoA <=> 2-Methyl-branched fatty aldehyde + Formyl-CoA (R12799, EC 4.1.2.63)

[Comment]
- Generic compound in reaction hierarchy
